Organism: Homo sapiens
Category: Drug Action

## Compounds and other labels in the diagram
Isoniazid

Pathway: Isoniazid Drug Metabolism Action Pathway (PW145050)